Pathway figure: Hydroquinone suppresses IFNB expression by targeting AKT/IRF3 pathway
Paper: Hydroquinone suppresses IFN-β expression by targeting AKT/IRF3 pathway. Yong Kim, et al. Korean J Physiol Pharmacol. 2017 Sep;21(5):547-554. PMC5587604, F5
Text mining of the figure suggests these Homo sapiens genes: MYD88, IRF3, IL1B

Caption: Bold denotes a signaling molecule targeted by HQ in macrophages during inflammatory responses.
